Acridines
Rattus norvegicus, Comparative Toxicogenomics Database, MeSH D000166

Interactions in context:
- Acridines binds to and results in increased activity of AHR protein (PMID 21431309)
